Pathway: lipopolysaccharide metabolism
Organism: Salmonella paratyphi A (strain ATCC 9150 / SARB42)

Class: Bacterial outer membrane biogenesis

Member: Lipopolysaccharide core heptose(II)-phosphate phosphatase, gene ais (SPA0567), UniProt Q5PC78, EC 3.1.3.-
  Location: Periplasm
  Function: Catalyzes the dephosphorylation of heptose(II) of the outer membrane lipopolysaccharide core.
  Evidence for the pathway: by sequence model
